# insMI3

Organism: Escherichia coli K-12 MG1655
Source: RegulonDB 14.5
Location: 4507466-4508942, reverse strand
Promoter sequences: the transcription start is the capital letter

Genes in order:
1. insM (b4561)
2. insI3 (b4284): KpLE2 phage-like element; IS30 transposase

Transcription units:
- insM, insI3. Weak evidence.
